MNXR177533: 3-oxo-octanoyl-[acyl-carrier protein] synthase

Reaction: malonyl-CoA + Hexanoyl-ACP = CO2 + CoA + 3-oxooctanoyl-acp
Not balanced or not checked.
EC numbers: 2.3.1.41 (beta-ketoacyl-[acyl-carrier-protein] synthase I)

The same reaction in each source database:
- ModelSEED rxn25738 (3-oxo-octanoyl-[acyl-carrier protein] synthase; RXN-9650.c): 2 H+ + Malonyl-CoA + Hexanoyl-ACP = CoA + CO2 + 3-oxooctanoyl-acp
- ModelSEED rxn38502 (3-oxo-octanoyl-[acyl-carrier protein] synthase; RXN-9650.e): 2 H+ + Malonyl-CoA + Hexanoyl-ACP = CoA + CO2 + 3-oxooctanoyl-acp
